undecanoate (cpd15643) in ModelSEED biochemistry

formula C11H21O2, charge -1, mass 185.0; SMILES CCCCCCCCCCC(=O)[O-]; InChIKey ZDPHROOEEOARMN-UHFFFAOYSA-M

Synonyms: 1-decanecarboxylate; CH3-[CH2]9-COO(-); Hendecanoic acid; Undecanoic acid; hendecanoate; n-undecanoate; n-undecoate; n-undecylate

KEGG C17715; MetaCyc CPD-23301; ChEBI 32369; BiGG udca

Formed in:
- H2O + NAD + undecanal => NADH + 2 H+ + undecanoate (rxn09957)
Consumed in:
- ATP + CoA + undecanoate <=> PPi + AMP + undecanoyl-CoA (rxn51851)